(GlcNAc)4 (Man)3
KEGG glycan G02982

[Properties]
  Mass: 1317.2
  Composition: (GlcNAc)4 (Man)3
